Pathway figure: Ras/Raf/MEK/ERK and PI3K/PTEN/Akt/mTOR Inhibitors: Rationale and Importance to Inhibiting These Pathways in Human Health
Paper: Ras/Raf/MEK/ERK and PI3K/PTEN/Akt/mTOR Inhibitors: Rationale and Importance to Inhibiting These Pathways in Human Health. William H. Chappell, et al. Oncotarget. 2011 Mar;2(3):135-164. PMC3260807, F2
Possible Homo sapiens genes, matched automatically to the figure's text: EGFR, SHE, SRC, RHEB, MTOR, MDM2, BAD, MEI1

Caption: A: The Ras/Raf/MEK/ERK and Ras/PI3K/PTEN/Akt/mTOR pathways are both activated by upstream receptor ligation and frequently co-regulate many downstream targets in parallel. Thus for effective elimination of many cancers or prevention of aging, it may be necessary to target both signaling pathways. Activation of these pathways could also result in increased transcription of many genes that promote cellular growth and malignant transformation. B. Inhibition of mTOR can result in the induction of autophagy, which is a very important mechanism of cell death, especially in solid tumors. C. As described previously, both the Ras/Raf/MEK/ERK and Ras/PI3K/PTEN/Akt/mTOR pathways regulate the activity of apoptotic proteins by post-translational mechanisms. Targeting this pathway may also contribute to the induction of apoptosis. Signaling molecules promoting phosphorylation events are indicated in green. Stimulatory signaling events are indicted in green lines with a green arrow before the target of the phophorylation. Small molecule inhibitors are indicated in red. Inhibitory phosphorylation events are indicated in red lines with a block on the end before the target of the inhibition. Inhibitory signaling or proapoptotic molecules or inactivated molecules are indicated in yellow. A growth factor and a growth factor receptor are indicated in purple. Active transcription factors are indicated in purple diamonds. Inactivated transcription factors are indicated in yellow diamonds.
